SMAD3-SKI complex

Organism: Homo sapiens

Subunits:
Ski oncogene (SKI, UniProt P12755). May play a role in terminal differentiation of skeletal muscle cells but not in the determination of cells to the myogenic lineage. Functions as a repressor of TGF-beta signaling.
Mothers against decapentaplegic homolog 3 (SMAD3, UniProt P84022). Receptor-regulated SMAD (R-SMAD) that is an intracellular signal transducer and transcriptional modulator activated by TGF-beta (transforming growth factor) and activin type 1 receptor kinases. Binds the TRE element in the promoter region of many genes that are regulated by TGF-beta and, on formation of the SMAD3/SMAD4 complex, activates transcription. Also can form a SMAD3/SMAD4/JUN/FOS complex at the AP-1/SMAD site to regulate TGF-beta-mediated transcription. Has an inhibitory effect on wound healing probably by modulating both growth and migration of primary keratinocytes and by altering the TGF-mediated chemotaxis of monocytes. This effect on wound healing appears to be hormone-sensitive. Regulator of chondrogenesis and osteogenesis and inhibits early healing of bone fractures. Positively regulates PDPK1 kinase activity by stimulating its dissociation from the 14-3-3 protein YWHAQ which acts as a negative regulator.